Curated chemical-gene interactions, Comparative Toxicogenomics Database
Organism: Rattus norvegicus

The compound results in decreased activity of protein:
- Pola1 (PMID 224865)

Effects on cell and tissue processes:
- the compound inhibits the reaction [Oxidopamine results in increased apoptotic DNA fragmentation], in PC12 Cells (PMID 9694399)
- the compound inhibits the reaction [Oxidopamine results in increased apoptotic process], in PC12 Cells (PMID 9694399)

Compound: Aphidicolin (MeSH D016590)
